H+/Na+-translocating ferredoxin:NAD+ oxidoreductase subunit D
KEGG ortholog K03614
Symbol: rnfD
EC: 7.1.1.11, 7.2.1.2

[Functional classification]
  KEGG Orthology (KO) > Not Included in Pathway or Brite > Unclassified: metabolism > Enzymes with EC numbers
  Enzymes > 7. Translocases > 7.1  Catalysing the translocation of protons > 7.1.1  Linked to oxidoreductase reactions > 7.1.1.11  ferredoxin---NAD+ oxidoreductase (H+-transporting)
  Enzymes > 7. Translocases > 7.2  Catalysing the translocation of inorganic cations > 7.2.1  Linked to oxidoreductase reactions > 7.2.1.2  ferredoxin---NAD+ oxidoreductase (Na+-transporting)

[Genes in model organisms]
  Escherichia coli K-12 MG1655: rsxD
  Pseudomonas aeruginosa PAO1: PA3492

[Cross-references]
  COG: COG1805
  TC: 3.D.6.1

[References]
  Biegel E et al. Genetic, immunological and biochemical evidence for a Rnf complex in the acetogen Acetobacterium woodii. Environ Microbiol 11:1438-43 (2009) PMID:19222539
